Organism: Rattus norvegicus
Source: CORUM 5.0

Subunits:
Dlg1
Dlg4
Kif1b
Magi2

Complex: Kif1ba-Dlg4-Dlg1-Magi2 complex